Pathway figure: Molecular pathways of the unfolded protein response (UPR
Paper: A Role for Endoplasmic Reticulum Stress in Intracerebral Hemorrhage. Shaik Ismail Mohammed Thangameeran, et al. Cells. 2020 Mar;9(3):750. PMC7140640, F4
Automatic matches of the figure's words to Homo sapiens gene names (unchecked): ATF6, EIF2A, XBP1, ATF4

Caption: The molecular pathways of the unfolded protein response (UPR. During ER stress the three ER transducers (IRE1, PERK, and ATF6) tend to get activated and start the UPR mechanism to counteract the ER stress and to bring back the homeostasis. Failure to negate the ER stress will result in cell death. IRE1 undergoes oligomerization in response to unfolded proteins and the BiP gets dissociated from IRE1. IRE1 undergoes either mRNA degradation or mRNA processing with the help of XBP-1, which triggers the production of protein folding genes thereby mitigating ER stress. On the other hand, ATF6 gets into the secretory pathway inside the Golgi apparatus wherein the S1P and S2P cleave the ATF6. ATF6 fragments then translocate into the nucleus, which act as a transcription factor to generate UPR target genes. PERK first phosphorylates itself and also phosphorylates eIF2α thereby inactivating eIF2B, which further inhibits the translation of serine 51. This process leads to the translation of ATF4 producing ER chaperones.
